MNXR94675: 1,2 diacylglycerol transport via flipping (periplasm to cytoplasm, n-C12:0)

Reaction: 1,2-Diacyl-sn-glycerol (didodecanoyl, n-C12:0) (MNXM4939) [side 1] = 1,2-Diacyl-sn-glycerol (didodecanoyl, n-C12:0) (MNXM4939) [side 2]
Mass and charge balanced. Transport between compartments.
Compounds:
- 1,2-Diacyl-sn-glycerol (didodecanoyl, n-C12:0) (MNXM4939; biggM:12dgr120), C27H52O5, charge 0, SMILES CCCCCCCCCCCC(=O)OCC(CO)OC(=O)CCCCCCCCCCC

The same reaction in each source database:
- BiGG 12DGR120tipp (1,2 diacylglycerol transport via flipping (periplasm to cytoplasm, n-C12:0)): 1,2-Diacyl-sn-glycerol (didodecanoyl, n-C12:0) [cytosol] = 1,2-Diacyl-sn-glycerol (didodecanoyl, n-C12:0) [periplasm]
- BiGG EX_12dgr120_e (Exchange of 1, 2-Diacyl-Sn-Glycerol (Didodecanoyl, N-C12:0)): 1,2-Diacyl-sn-glycerol (didodecanoyl, n-C12:0) [model boundary] = 1,2-Diacyl-sn-glycerol (didodecanoyl, n-C12:0) [extracellular]
- ModelSEED rxn07912 (1,2 diacylglycerol transport via flipping (periplasm to cytoplasm, n-C12:0); 1,2 diacylglycerol transport via flipping (n-C12:0); 12DGR120tipp): 1,2-Diacyl-sn-glycerol didodecanoyl [outside] = 1,2-Diacyl-sn-glycerol didodecanoyl [inside]
